A KEGG ortholog group

Pathways:
- ABC transporters (map02010)

Functional classification:
- KEGG Orthology (KO) > Brite Hierarchies > Protein families: signaling and cellular processes > Transporters
- Transporters > ABC transporters, prokaryotic type > Saccharide, polyol, and lipid transporters > L-Arabinose transporter

This ortholog is L-arabinose transport system substrate-binding protein.
KEGG ortholog K10537
Symbol: araF

Genes in model organisms:
- Escherichia coli K-12 MG1655: araF

Cross-references:
- COG: COG1879
- TC: 3.A.1.2.2

References:
- Scripture JB et al. High-affinity L-arabinose transport operon. Nucleotide sequence and analysis of gene products. J Mol Biol 197:37-46 (1987) PMID:2445996
- Kehres DG and Hogg RW. Escherichia coli K12 arabinose-binding protein mutants with altered transport properties. Protein Sci 1:1652-60 (1992) PMID:1304895
